Deactivation of photoactivated M opsin (OPN1MW2) by opsin kinase GRK7 and C-arrestin (ARR3) in cone photoreceptors (Human)
GO-CAM causal activity model. Organism: Homo sapiens.

Activities in causal order:
1. G protein-coupled receptor kinase activity, enabled by GRK7 [direct assay: PMID 15773913]
   input: OPN1MW2 [PMID 15773913]
   occurs in: photoreceptor outer segment (part of retinal cone cell) [PMID 12601058]
   part of: negative regulation of opsin-mediated signaling pathway (part of desensitization of G protein-coupled receptor signaling pathway (part of photoresponse recovery)) [PMID 15773913]
   provides input for step 2 (ARR3 protein sequestering activity) [curator inference: PMID 12601058]
2. protein sequestering activity, enabled by ARR3 [sequence similarity: GO_REF:0000024]
   input: OPN1MW2 [GO_REF:0000024]
   occurs in: photoreceptor outer segment (part of retinal cone cell) [GO_REF:0000024]
   part of: negative regulation of opsin-mediated signaling pathway (part of desensitization of G protein-coupled receptor signaling pathway (part of photoresponse recovery)) [PMID 37268727]
   directly negatively regulates (-) step 3 (OPN1MW2 G protein-coupled photoreceptor activity) [sequence similarity: GO_REF:0000024]
3. G protein-coupled photoreceptor activity, enabled by OPN1MW2 [direct assay: PMID 15773913]
   input: GNAT2 [GO_REF:0000024]
   occurs in: cone photoreceptor disc membrane (part of retinal cone cell) [GO_REF:0000024]
   part of: transducin-mediated opsin signaling pathway (part of absorption of visible light (part of visual perception)) [GO_REF:0000024]

Gene products: ARR3, GNAT2, GRK7, OPN1MW2